MNXR104212: N-acetylglucosamine-6-sulfatase, lysosomal

Reaction: Keratan sulfate I, degradation product 13 (MNXM11982) + sulfate (MNXM58) = Keratan sulfate I, degradation product 12 (MNXM8786) + H2O (WATER)
Not balanced or not checked.
Compounds:
- Keratan sulfate I, degradation product 13 (MNXM11982; biggM:ksi_deg13)
- sulfate (MNXM58; chebi:16189), O4S, charge -2, SMILES O=S(=O)([O-])[O-]
- Keratan sulfate I, degradation product 12 (MNXM8786; biggM:ksi_deg12)
- H2O (WATER; mnx:WATER), H2O, charge 0, SMILES [H]O[H]

The same reaction in each source database:
- BiGG S6TASE13ly (N-acetylglucosamine-6-sulfatase, lysosomal): H+ + Keratan sulfate I, degradation product 13 + Sulfate = H2O H2O + Keratan sulfate I, degradation product 12
